HSF2: pathway-derived functional interactions
Reactome functional interaction network. Organism: Homo sapiens.

- HSF2 is functionally linked, without direction, to [same complex, shared input] CEBPB, ESR1, JUN.